Lineage plasticity in cancer: a shared pathway of therapeutic resistance
Lineage plasticity in cancer: a shared pathway of therapeutic resistance. Álvaro Quintanal-Villalonga, et al. Nat Rev Clin Oncol. ;17(6):360-371. PMC7397755, F1

Schematic of how molecular context, lineage plasticity, and treatment-exerted selective pressure can lead to different outcomes, exhibiting exclusive molecular and cellular events for lung (blue) and prostate (yellow) tumors, and commonalities of these processes between both settings (green). In these tumors, a variety of molecular events can promote lineage plasticity, thus triggering intratumoral heterogeneity. A plasticity-permissive molecular environment, together with a selective pressure (i.e., treatment) may lead to intratumoral clones exhibiting an alternative histology to that initially diagnosed, which may become the predominant cell type in the progressed tumor. Colors in the circular figures (cells) represent different intratumoral subclones while shapes represent distinct histologies.

Possible Homo sapiens genes, matched automatically to the figure's text: TP53, EGFR, NKX2-1, RB1, SOX2, EZH2, MYC, AR, KRAS
